GLUCOSINOLATE_BIOSYNTHESIS_FROM_HOMOMETHIONINE
Arabidopsis thaliana, PlantGSEA

glucosinolate biosynthesis from homomethionine

Collection: other

Genes (14):
CYP79F1, FMO GS-OX1, AOP3, UGT74B1, FMO, FMO GS-OX2, FMO GS-OX4, SOT16, SOT18, FMO GS-OX3, SUR1, SOT17, CYP83A1, CYP79F2
